Ortholog: glucose/mannose transport system permease protein
KEGG ortholog K17317
Symbol: gtsC, glcG

Pathways
* ABC transporters (map02010)

Functional classification
* KEGG Orthology (KO) > Brite Hierarchies > Protein families: signaling and cellular processes > Transporters
* Transporters > ABC transporters, prokaryotic type > Saccharide, polyol, and lipid transporters > Glucose/mannose transporter

Genes in model organisms
* Pseudomonas aeruginosa PAO1: PA3188

Cross-references
* COG: COG0395
* TC: 3.A.1.1.24 3.A.1.1.30

References
* Chevance FF et al. Mlc of Thermus thermophilus: a glucose-specific regulator for a glucose/mannose ABC transporter in the absence of the phosphotransferase system. J Bacteriol 188:6561-71 (2006) doi:10.1128/JB.00715-06
* del Castillo T et al. A set of activators and repressors control peripheral glucose pathways in Pseudomonas putida to yield a common central intermediate. J Bacteriol 190:2331-9 (2008) doi:10.1128/JB.01726-07
